PP2ACdc55 pathway
A phosphatase‐centric mechanism drives stress signaling response. David Maria Hollenstein, et al. EMBO Rep. 2021 Nov 4;22(11):e52476. PMC8567219, F6

The phosphatase PP2ACdc55 lies at the center of a hyperosmotic stress signaling cascade. Under non‐stress conditions (left), the balanced activities of PP2ACdc55 and counteracting kinase(s) result in a steady state of low phosphorylation of shared substrates. Hyperosmotic stress signaling transmitted through the Greatwall kinase/Endosulfin module activates the PP2ACdc55 inhibitors Igo1 and Igo2 via phosphorylation at key regulatory sites (right). The resulting inhibition of the phosphatase is essential to tip the balance toward increased net phosphorylation.
